A KEGG ortholog group

[Functional classification]
- Enzymes > 2. Transferases > 2.4  Glycosyltransferases > 2.4.2  Pentosyltransferases > 2.4.2.-
- Bacterial toxins > Type III toxins: Intracellular toxins > ADP-ribosyltransferase > ADP-ribosyltransferase SpyA

This ortholog is C3 family ADP-ribosyltransferase.
KEGG ortholog K11044
Symbol: spyA
EC: 2.4.2.-

[References]
- Coye LH and Collins CM. Identification of SpyA, a novel ADP-ribosyltransferase of Streptococcus pyogenes. Mol Microbiol 54:89-98 (2004)
